Aflatoxin B1
Caenorhabditis elegans, Comparative Toxicogenomics Database, MeSH D016604

Aflatoxin B1 results in decreased expression of mRNA:
- gst-4, hsp-16.1, hsp-16.49, hsp-70, skn-1 (PMID 39675545)

Aflatoxin B1 affects the localization of protein:
- skn-1 (PMID 39675545)

Interactions in context:
- EAT-3 gene mutant form results in increased susceptibility to Aflatoxin B1 (PMID 28602540)
- FZO-1 gene mutant form results in increased susceptibility to Aflatoxin B1 (PMID 28602540)

Effects on cell and tissue processes:
- Aflatoxin B1 results in decreased defense response to Gram-negative bacterium (PMID 39675545)
- Aflatoxin B1 affects determination of adult lifespan (PMID 39675545)
- Aflatoxin B1 affects developmental process (PMID 39675545)
- Aflatoxin B1 affects growth (PMID 39675545)
- Aflatoxin B1 affects lipid metabolic process, in Intestines (PMID 39675545)
- [Aflatoxin B1 affects lipid metabolic process] which results in increased abundance of Lipofuscin, in Intestines (PMID 39675545)
- SKN-1 protein mutant form inhibits the reaction [[Aflatoxin B1 affects lipid metabolic process] which results in increased abundance of Lipofuscin] (PMID 39675545)
- Aflatoxin B1 affects multicellular organismal reproductive process (PMID 39675545)
